Dezocine Action Pathway (SMP0000676, PW000653)

Organism: Homo sapiens
Category: Drug Action

Summary:
Dezocine (also known as Dalgan) is analgesic that can bind to mu-type opioid receptor to activate associated G-protein in the sensory neurons of central nervous system (CNS), which will reduce the level of intracellular cAMP by inhibiting adenylate cyclase. The binding of dezocine will eventually lead to reduced pain because of decreased nerve conduction and release of neurotransmitter. Hyperpolarization of neuron is caused by inactivation of calcium channels and activation of potassium channels via facilitated by G-protein.

Proteins:
Sodium/potassium-transporting ATPase subunit alpha-3 (ATP1A3, P13637); Alpha-1A adrenergic receptor (ADRA1A, P35348); Glutamate [NMDA] receptor subunit 3A (GRIN3A, Q8TCU5); Sodium channel subunit beta-1 (SCN1B, Q07699); ATPase, (Na+)/K+ transporting, beta 4 polypeptide (B7ZKV8); Beta-endorphin (POMC, P01203); Sodium channel protein type 10 subunit alpha (SCN10A, Q9Y5Y9); Sodium/potassium-transporting ATPase subunit gamma (FXYD2, P54710); Sodium/potassium-transporting ATPase subunit beta-3 (ATP1B3, P54709); Sodium-dependent noradrenaline transporter (SLC6A2, P23975); Neuroendocrine convertase 2 (PCSK2, P16519); Neuronal acetylcholine receptor subunit alpha-4 (CHRNA4, P43681); Pro-opiomelanocortin (POMC, P01189); D(1A) dopamine receptor (DRD1, P21728); Neuronal acetylcholine receptor subunit beta-2 (CHRNB2, P17787); Sodium-dependent serotonin transporter (SLC6A4, P31645); Sodium/potassium-transporting ATPase subunit beta-1 (ATP1B1, P05026); Sodium/potassium-transporting ATPase subunit beta-2 (ATP1B2, P14415); Sodium/potassium-transporting ATPase subunit alpha-4 (ATP1A4, Q13733); Sodium/potassium-transporting ATPase subunit alpha-1 (ATP1A1, P05023); Voltage-dependent calcium channel subunit alpha-2/delta-2 (CACNA2D2, Q9NY47); Sodium-dependent dopamine transporter (SLC6A3, Q01959); Voltage-dependent P/Q-type calcium channel subunit alpha-1A (CACNA1A, O00555); Mu-type opioid receptor (OPRM1, P35372); Glutamate [NMDA] receptor subunit zeta-1 (GRIN1, Q05586); 5-hydroxytryptamine receptor 1A (HTR1A, P08908); Voltage-dependent L-type calcium channel subunit beta-1 (CACNB1, Q02641); Kv channel-interacting protein 2 (KCNIP2, Q9NS61); Glutamate [NMDA] receptor subunit epsilon-1 (GRIN2A, Q12879); Potassium voltage-gated channel subfamily D member 2 (KCND2, Q9NZV8); Sodium/potassium-transporting ATPase subunit alpha-2 (ATP1A2, P50993)

Metabolites:
Adenosine diphosphate; Adenosine triphosphate; Calcium; Dezocine; Dopamine; Norepinephrine; Phosphate; Potassium; Serotonin; Sodium; Water

Steps:
1. Transport: Potassium [Cytoplasm] => Potassium [Extracellular Space]; transporter: Nicotinic Acetylcholine Receptor (CHRNB2, CHRNA4), Voltage Gated Potassium Channel (KCND2, KCNIP2)
2. Transport: Sodium [Extracellular Space] => Sodium [Cytoplasm]; transporter: Sodium channel (SCN10A, SCN1B), Nicotinic Acetylcholine Receptor (CHRNB2, CHRNA4)
3. Transport: Calcium [Extracellular Space] => Calcium [Cytoplasm]; transporter: L type Calcium channel (CACNA2D2, CACNB1, CACNA1A), Nicotinic Acetylcholine Receptor (CHRNB2, CHRNA4), Glutamate receptor ionotropic (GRIN3A, GRIN2A, GRIN1)
4. Transport: Norepinephrine => Norepinephrine [Extracellular Space]
5. Transport: Sodium [Extracellular Space] + Norepinephrine [Extracellular Space] => Norepinephrine + Sodium; transporter: Sodium-dependent noradrenaline transporter (SLC6A2)
6. Transport: Serotonin => Serotonin [Extracellular Space]
7. Transport: Sodium [Extracellular Space] + Serotonin [Extracellular Space] => Serotonin + Sodium; transporter: Sodium-dependent serotonin transporter (SLC6A4)
8. Transport: Sodium [Extracellular Space] + Dopamine [Extracellular Space] => Dopamine + Sodium; transporter: Sodium-dependent dopamine transporter (SLC6A3)
9. Transport: Dopamine => Dopamine [Extracellular Space]
10. Adenosine triphosphate [Neuron, Cytoplasm] + Water [Neuron, Cytoplasm] + 3 Sodium [Neuron, Cytoplasm] + 2 Potassium [Neuron, Extracellular Space] => Adenosine diphosphate [Neuron, Cytoplasm] + Phosphate [Neuron, Cytoplasm] + 3 Sodium [Neuron, Extracellular Space] + 2 Potassium [Neuron, Cytoplasm]; catalyst: Sodium/potassium ATPase (ATP1A3, ATP1A2, FXYD2, ATP1B3, ATP1A4, ATP1B2, ATP1B1, ATP1A1) in Cell Membrane; EC 3.6.3.9
11. Pro-opiomelanocortin (POMC) => Beta-endorphin (POMC); catalyst: Neuroendocrine convertase 2 (PCSK2); EC 3.4.21.94
12. Transport: Beta-endorphin (POMC) => Beta-endorphin (POMC) [Extracellular Space]

Regulation:
Activation (+): Norepinephrine activation of Alpha-1A adrenergic receptor; Alpha-1A adrenergic receptor (ADRA1A) [Cell Membrane]; Norepinephrine [Extracellular Space]
Activation (+): Dopamine activation of dopamine receptor; Dopamine [Extracellular Space]; D(1A) dopamine receptor (DRD1) [Cell Membrane]
Activation (+): Beta-Endorphin activation of Mu-Type Receptor; Beta-endorphin (POMC) [Extracellular Space]; Mu-type opioid receptor (OPRM1) [Cell Membrane]
Activation (+): Serotonin activate of 5-hydroxytryptamine receptor 1A; 5-hydroxytryptamine receptor 1A (HTR1A) [Cell Membrane]; Serotonin [Extracellular Space]
Activation (+): Dezocine activation of Mu-type opioid receptor; Dezocine; Mu-type opioid receptor (OPRM1)

Linked pathways:
Dezocine activation of Mu-type opioid receptor; Beta-Endorphin activation of Mu-Type Receptor; Serotonin activate of 5-hydroxytryptamine receptor 1A; Norepinephrine activation of Alpha-1A adrenergic receptor; Dopamine activation of dopamine receptor

References:
PMID 2841104, PMID 7905839, PMID 7957926, PMID 7891175, PMID 11176968, PMID 10049321, PMID 8898206, PMID 1385409, PMID 1309651, PMID 7916667, PMID 9880589, PMID 10766861, PMID 10762351, PMID 9839820, PMID 16641997, PMID 21248752, PMID 7851891, PMID 19710327